Organism: Rattus norvegicus
Source: miRTarBase
Content: experimentally tested microRNA to target interactions; genes are those of the organism named

Repressed targets with strong evidence (4):
- Jph2 (junctophilin 2): Luciferase reporter assay, qRT-PCR, Western blot (site GGAGACCUGAGCAUCUGAGCCU, AAUUCUGAGUGUGUCUGAGCCU); PMID 22891046
- Hoxb7 (homeo box B7): Luciferase reporter assay, Western blotting, Immunoprecipitaion (IP), Immunohistochemistry (IHC), Immunofluorescence, qRT-PCR; PMID 32413244
- Mapk14 (mitogen activated protein kinase 14): Luciferase reporter assay (site CAGUUGCUGGCGUUCUGAGCCA, CUGUCUUCUGGAAGCCCUGGGCCG); Luciferase reporter assay, Other; PMID 19499150, 19502786
- Bcl2l11 (Bcl2-like 11): Luciferase reporter assay, qRT-PCR, Western blot; PMID 23098654

microRNA: rno-miR-24-3p
